Reaction class: C1b-C1y:*-C5x:C1c+C5a-C1y+C5a; C6a-C5x:O6a+*-*+C1y:C1b+O6a-C1x+O5x
KEGG reaction class RC01430 (atom-type changes at the reaction centre, the different atoms and the matched atoms)

## Substrate-product pairs
  3-Hydroxypimeloyl-CoA / 2-Hydroxy-6-oxocyclohexane-1-carbonyl-CoA

## Reactions
  2-Hydroxy-6-oxocyclohexane-1-carbonyl-CoA + H2O <=> 3-Hydroxypimeloyl-CoA (R05593)

## Orthologs
  6-oxocyclohex-1-ene-carbonyl-CoA hydrolase [EC:3.7.1.21] (K07539)
